Liver microenvironment
Costimulatory molecule programmed death-1 in the cytotoxic response during chronic hepatitis C. Juan Ramón Larrubia, et al. World J Gastroenterol. 2009 Nov 7;15(41):5129-5140. PMC2773891, F2

Liver microenvironment. Circulating HCV-specific CD8+ T cells migrating through the hepatic sinusoid interact with resident liver cells [Kupffer cells, dendritic cells (DC), hepatocytes, liver sinusoidal endothelial cells (LSECs), stellate cells] that could act as antigen presenting cells. These cells up-regulate PD-L1 expression during persistent HCV infection and interact with the PD-1 molecule expressed on HCV-specific CD8+ T cells. This interaction leads to T cell anergy. PD-1 up-regulation is produced by TCR stimulation in addition to the interaction between HCV-core protein and the complement receptor (gC1qR). In this micro-environment the regulatory T cells (Treg) also participate, whose activity is also regulated by the PD-1/PD-L1 pathway.
